Proposed biosynthetic pathway of CMP-Pse in the Gram-positive strain B
Pen and Pal Are Nucleotide-Sugar Dehydratases That Convert UDP-GlcNAc to UDP-6-Deoxy-d-GlcNAc-5,6-ene and Then to UDP-4-Keto-6-deoxy-l-AltNAc for CMP-Pseudaminic Acid Synthesis in Bacillus thuringiensis. Zi Li, et al. J Biol Chem. 2015 Jan 9;290(2):691-704. PMC4294493, F1

Proposed biosynthetic pathway of CMP-Pse in the Gram-positive strain B. thuringiensis israelensis ATCC 35646 (Bti) requires seven proteins, whereas six are needed in Gram-negative C. jejuni. A, in the C. jejuni pathway, a single enzyme PseB converts UDP-2-deoxy-2-acetoamido-d-glucose, UDP-d-GlcNAc, to UDP-4-keto-6-deoxy-l-AltNAc. In the B. thuringiensis pathway, two enzymes are needed. First, Pen converts UDP-GlcNAc with enzyme-bound NAD+ to UDP-6-deoxy-d-GlcNAc-5,6-ene, and then Pal converts it to UDP-4-keto-6-deoxy-l-AltNAc. From this point, both pathways carry out similar enzymatic reactions (although the amino acid sequence for each specific enzyme is not conserved between species, see ) leading to the final product of CMP-Pse. B, organization of the seven-genes pse operon and flanking regions in B. thuringiensis israelensis ATCC 35646. The locus number for each enzyme-encoding gene in the operon is shown.
